SynGO synapse annotation of Prkn
GO-CAM causal activity model. Organism: Mus musculus.
Rationale: Fig.1: "Effect of Parkin dysfunction on Syt11 accumulation" - "Furthermore, the parkin-mediated decrease of Syt11 level was prevented by 12-h pretreatment with the proteasome inhibitor MG132 (Fig. 1d), confirming that parkin-mediated Syt11 degradation occurs through the proteasome pathway." [Fig.5: "Syt11 inhibits vesicle pool replenishment in dopaminergic neurons"] Fig.7: "Syt11 knockdown rescues parkin knockdown-induced deficits in DA release and motor behavior." Fig.8: "Expression of Syt11 in dopaminergic neurons is critical for parkin to mediate DA release and motor deficits." Note: Syt11 is a known regulator of dopamine SV endocytosis.. Experimental description: - "Mice were housed in the animal facility with a maximum of five mice per cage ..."
Gene products: Prkn

Annotated activities:
1. activity of Prkn [PMID 29311685]
   part of: regulation protein catabolic process at presynapse (occurs in dopaminergic synapse (part of striatum)) [PMID 29311685]